1-octadecanoyl-2-(5Z,8Z,11Z,14Z)-eicosatetraenoyl-sn-glycero-3-phosphoethanolamine + O2 = 1-octadecanoyl-2-(15-hydroperoxy-5Z,8Z,11Z,13E-eicosatetraenoyl)-sn-glycero-3-phosphoethanolamine
Rhea reaction RHEA:63268

Left side:
- 1-octadecanoyl-2-(5Z,8Z,11Z,14Z)-eicosatetraenoyl-sn-glycero-3-phosphoethanolamine [1-stearoyl-2-arachidonoyl-sn-glycero-3-phosphoethanolamine zwitterion]: CHEBI:78268; formula C43H78NO8P, charge 0; SMILES CCCCC/C=C\C/C=C\C/C=C\C/C=C\CCCC(=O)O[C@H](COC(=O)CCCCCCCCCCCCCCCCC)COP(=O)([O-])OCC[NH3+]
- O2 [dioxygen]: CHEBI:15379; formula O2, charge 0; SMILES O=O
Right side:
- 1-octadecanoyl-2-(15-hydroperoxy-5Z,8Z,11Z,13E-eicosatetraenoyl)-sn-glycero-3-phosphoethanolamine [1-stearoyl-2-(15-hydroperoxyarachidonoyl)-sn-glycero-3-phosphoethanolamine zwitterion]: CHEBI:146282; formula C43H78NO10P, charge 0; SMILES CCCCCCCCCCCCCCCCCC(=O)OC[C@H](COP(=O)([O-])OCC[NH3+])OC(=O)CCC/C=C\C/C=C\C/C=C\C=C\C(CCCCC)OO
Reaction SMILES (left to right): CCCCC/C=C\C/C=C\C/C=C\C/C=C\CCCC(=O)O[C@H](COC(=O)CCCCCCCCCCCCCCCCC)COP(=O)([O-])OCC[NH3+].O=O>>CCCCCCCCCCCCCCCCCC(=O)OC[C@H](COP(=O)([O-])OCC[NH3+])OC(=O)CCC/C=C\C/C=C\C/C=C\C=C\C(CCCCC)OO
Status: approved, chemically balanced.

Enzymes curated in Swiss-Prot (2 proteins, 2 organisms):
- Homo sapiens (Human): ALOX15B, Polyunsaturated fatty acid lipoxygenase ALOX15B (O15296; physiological direction left-to-right; experimental; PMID:27435673)
- Rattus norvegicus (Rat): Alox15b, Polyunsaturated fatty acid lipoxygenase ALOX15B (Q8K4F2; physiological direction left-to-right; by similarity)

Literature: PMID:27435673
